Organism: Homo sapiens
Source: DisGeNet, disease

Members (6):
- C9orf72, CHMP2B, GRN, SIGMAR1, TARDBP, TMEM106B

Category: Frontotemporal Lobar Degeneration